Reaction: H2O + myo-Inositol hexakisphosphate <-> Phosphate + Inositol 1,2,3,4,5-pentakisphosphate (SABIO-RK)